Elements of mechanical signaling
The Extracellular Matrix Contributes to Mechanotransduction in Uterine Fibroids. Phyllis C. Leppert, et al. Obstet Gynecol Int. 2014;2014:783289. PMC4106177, Figure 2

Elements of mechanical signaling. A simplified pathway of mechanical signaling in cells is depicted. As the cell cytoskeleton contracts (a process called cell contractility) and ECM accumulates in the cell microenvironment, integrin activation occurs leading to activation of Rho (as discussed in []). Rho in turn activates ROCK leading to activation of ras. In fibroid cells obtained either at the time of hysterectomy or myomectomy, RhoA activity is attenuated. This adaptation of the fibroid cell is not ROCK dependent (as discussed in []). These findings suggest that fibroid cells in symptomatic tumors where treatment was needed are fundamentally adapted to their stiff microenvironment and thus become insensitive to moderate mechanical cues. It is not certain when in the natural history of fibroid development that this adaptive response to mechanotransduction occurs. Nevertheless, mechanical sensing does occur in fibroid cells.

Candidate Homo sapiens genes, from OCR of the figure and alias matching: MAPK1, RHOD, ROCK2, KRAS, TNFSF14, HRAS, ROCK1, NRAS, MAPK3
